Pathway figure: Inflammatory adipokines suppress insulin signaling resulting in insulin resistance
Paper: Adipokines Mediate Inflammation and Insulin Resistance. Hyokjoon Kwon, et al. Front Endocrinol (Lausanne). 2013;4:71. PMC3679475, F1
Possible Homo sapiens genes, matched automatically to the figure's text: PDK1, PTEN, MTOR, FOXO1

Caption: Inflammatory adipokines suppress insulin signaling resulting in insulin resistance. IRS1/2 phosphorylated on specific tyrosine residues activates the phosphatidylinositol 3-kinase (PI3K)-AKT/protein kinase B (PKB) pathway and Ras-mitogen-activated protein kinase (MAPK) pathway. PI3K-AKT signaling pathway regulates metabolic processes such as glucose uptake (muscle and adipocytes), glycogen synthesis (muscle and liver), protein synthesis (muscle and liver), and gluconeogenesis (liver). Inflammatory signals, TNF-α, IL-6, LPS, and saturated free fatty acid, activate inhibitory molecules such as SOCS and JNK to suppress insulin signaling resulting in insulin resistance. PI3K dependent PDK1 activation is negatively regulated by phospholipid phosphatases such as phosphatase and tensin homolog (PTEN) that degrade PIP3.
